Pathway figure: Revision of the Peniroquesine Biosynthetic Pathway by Retro-Biosynthetic Theoretical Analysis: Ring Strain Controls the Unique Carbocation Rearrangement Cascade
Paper: Revision of the Peniroquesine Biosynthetic Pathway by Retro-Biosynthetic Theoretical Analysis: Ring Strain Controls the Unique Carbocation Rearrangement Cascade. Taro Matsuyama, et al. JACS Au. 2023 Jun 26;3(6):1596-1603. PMC10301677, F2

Caption: Energy diagram of the peniroquesine biosynthetic pathway. Potential energies (kcal mol–1, Gibbs free energies calculated at the M06-2X/6-31+G(d,p) level) relative to IM1 are shown in parentheses (gray dashed line; first calculated pathway, black solid line; recalculated pathway).
